Compound: Eriodictyol chalcone
KEGG compound C15525
Also called: 2',3,4,4',6'-Pentahydroxychalcone

Properties
- Formula: C15H12O6
- Exact mass: 288.0634
- Mol weight: 288.25

Reactions
- 2 Eriodictyol chalcone + Oxygen <=> 2 Aureusidin + 2 H2O (R07225, EC 1.21.3.6)
- Caffeoyl-CoA + 3 Malonyl-CoA <=> Eriodictyol chalcone + 4 CoA + 3 CO2 (R07988, EC 2.3.1.74)
- Eriodictyol chalcone <=> Eriodictyol (R07991)
- Eriodictyol chalcone + Oxygen <=> Bracteatin + H2O (R08005, EC 1.21.3.6)
- Eriodictyol chalcone + UDP-glucose <=> 2',3,4,4',6'-Peptahydroxychalcone 4'-O-glucoside + UDP (R08007, EC 2.4.1.286)
- Eriodictyol chalcone <=> Homoeriodictyol chalcone (R08031)

Pathways
- Flavonoid biosynthesis (map00941)
- Metabolic pathways (map01100)
- Biosynthesis of secondary metabolites (map01110)

Classification
- Lipids > PK  Polyketides > PK12 Flavonoids > PK1212 Chalcones and dihydrochalcones
- Phytochemical compounds > Flavonoids > Flavonoids > Chalcones

Cross-references
- PubChem: 17396517
- ChEBI: 10836 48967
- LIPIDMAPS: LMPK12120271
- KNApSAcK: C00006973
- NIKKAJI: J295.250E
